Fenton/Haber–Weiss reaction
Inflammation Mediated Hepcidin-Ferroportin Pathway and Its Therapeutic Window in Breast Cancer. Tewodros Shibabaw, et al. Breast Cancer (Dove Med Press). 2020;12:165-180. PMC7585830, Figure 1

The Fenton/Haber–Weiss reaction. Iron is the most driving force for the generation of ROS and the malignant transformation of cells by directly damaging DNA, eventually leading to mutagenic transformation, resulting more aggressive tumor behavior.
